Caption: Mitochondrial morphology and oxidative phosphorylation: The outer (OMM) and inner mitochondrial membrane (IMM) are separated by an intermembrane space (IM) into which hydrogen ion (H+) is pumped during electron transport. The mitochondrial matrix (MM) is within the IMM and contains mitochondrial DNA (mtDNA). In the mitochondrial cristae reside the four megacomplexes of the electron transport chain (complex I, II, III, and IV) and ATP synthase enzyme, where adenosine diphosphate (ADP) and inorganic phosphate (iP) bind to produce adenosine triphosphate (ATP). Pyruvate generated in the cytosol by glycolysis (metabolic pathway by oxidation of glucose for cellular energy) enters the mitochondria and generates cellular energy or remains in the cytosol, being converted to lactate-by-lactate dehydrogenase (LDH) enzyme, if mitochondrial metabolism is inhibited. If pyruvate goes into mitochondria, it is converted to acetyl coenzyme A (CoA) by the pyruvate dehydrogenase (PDH) enzyme, the main regulator of oxidative metabolism. PDH can be inhibited by the enzyme pyruvate dehydrogenase kinase (PDK) or activated by increased mitochondrial calcium. Acetyl Co A generates energy through the Krebs cycle, and electron donors, such as Reduced Nicotin Adenine Dinucleotide (NADH) and Flavin Adenine Dinucleotide (FAD), pass into the electron transport chain to reduce molecular oxygen. This electron flow generates the chemosmotic hydrogen ion gradient that supports the ATP synthesis process. In addition, the electron flow generates reactive oxygen species (ROS), such as superoxide anion (O2−), which are converted into hydrogen peroxide molecules (H2O2) by superoxide dismutase 2 (SOD2).
Paper: Beneficial Effects of Halogenated Anesthetics in Cardiomyocytes: The Role of Mitochondria. José Luis Guerrero-Orriach, et al. Antioxidants (Basel). 2023 Oct;12(10):1819. PMC10604121, F1
Pathway figure: Mitochondrial morphology and oxidative phosphorylation: The outer (OMM) and inner mitochondrial membrane (IMM) are separated by an intermembrane space (IM) into which hydrogen ion (H+) is pumped during electron transport
